Sodium Bicarbonate
Sus scrofa, Comparative Toxicogenomics Database, MeSH D017693

Interactions in context:
- [Sodium Bicarbonate co-treated with Calcium Chloride] results in increased activity of GAPDH protein (PMID 26582256)

Effects on cell and tissue processes:
- [Sodium Bicarbonate co-treated with Calcium Chloride] results in increased activation of protein kinase A activity, in Spermatozoa (PMID 26582256)
- [Sodium Bicarbonate co-treated with Calcium Chloride] results in increased cAMP biosynthetic process, in Spermatozoa (PMID 26582256)
- [Sodium Bicarbonate co-treated with Calcium Chloride] results in increased peptidyl-tyrosine phosphorylation, in Spermatozoa (PMID 26582256)
- [Sodium Bicarbonate co-treated with Calcium Chloride] results in increased positive regulation of ATP biosynthetic process, in Spermatozoa (PMID 26582256)
- [Sodium Bicarbonate co-treated with Calcium Chloride] results in increased positive regulation of flagellated sperm motility involved in capacitation, in Spermatozoa (PMID 26582256)
- [Sodium Bicarbonate co-treated with Calcium Chloride] results in increased positive regulation of mitochondrial membrane potential, in Spermatozoa (PMID 26582256)
- [Sodium Bicarbonate co-treated with Calcium Chloride] results in increased positive regulation of sperm capacitation, in Spermatozoa (PMID 26582256)
